Organism: Capra hircus (Goat)

Member: Cytochrome c oxidase subunit 1, gene MT-CO1, UniProt Q36347, EC 7.1.1.9
  4 Fe(II)-[cytochrome c] + O2 + 8 H(+)(in) => 4 Fe(III)-[cytochrome c] + 2 H2O + 4 H(+)(out) [RHEA:11436]
  Cofactors: heme, Cu cation
  Location: Mitochondrion inner membrane; Multi-pass membrane protein
  Evidence for the pathway: by similarity

Pathway: oxidative phosphorylation (energy metabolism) in Capra hircus (Goat).
